SAM-IV regulon
Mycobacterium marinum M, RegPrecise 3

Biological process: Sulfur metabolism
Effector: S-adenosylmethionine
Regulator family: RF00634
Regulog: SAM-IV - Mycobacteriaceae
Regulator type: RNA regulatory element
Size: 3 genes in 1 operons
Method: comparative genomics reconstruction; positions are relative to the first gene's start codon

Regulated operons:
- metY-metX-MMAR_1183. Element: CGGTCATGAGCGCCA... at -161 (score 107.2). Genes: metY (MMAR_1185): O-acetylhomoserine sulfhydrylase (EC 2.5.1.49) / O-succinylhomoserine sulfhydrylase (EC 2.5.1.48); metX (MMAR_1184): Homoserine O-acetyltransferase (EC 2.3.1.31); MMAR_1183: Methyltransferase (EC 2.1.1.-).
